MNXR157834: Transport of Glutaryl Coenzyme A from Mitochondria into Cytosol

Reaction: glutaryl-CoA (MNXM1104451) [side 1] = glutaryl-CoA (MNXM1104451) [side 2]
Mass and charge balanced. Transport between compartments.

The same reaction in each source database:
- BiGG GLUTCOAACBP (Transport of Glutaryl Coenzyme A from Mitochondria into Cytosol): Glutaryl-CoA mitochondria [cytosol] = Glutaryl-CoA mitochondria [mitochondrion]
- VMH GLUTCOAACBP: glutaryl-CoA(5-) [mitochondrion] => glutaryl-CoA(5-) [cytosol]
